G3BP1-USP10, deubiquitinase complex
Organism: Homo sapiens
Complex Portal accession: CPX-26721
Also called: Stress granule assembly-inhibition complex
Assembly: Heterodimer

Deubiquitinase complex with a key role in the ribosome-associated quality control (RQC) pathway. USP10 plays a key role in regulating the ubiquitylation of the ribosomal proteins RPS2 (P15880) and RPS3 (P23396), with prolonged ubiquitylation of RPS2/RPS3 driving the selective degradation of 40S ribosomal proteins through a pathway that is independent of canonical autophagy. The complex also plays a role in stress granule (SG) regulation. The complex suppresses SG formation, and can impair stress recovery, increasing apoptosis and exacerbating disease. USP10 acts as a negative regulator of stress-granule assembly by lowering G3BP1 valence, thereby preventing G3BP1 from undergoing liquid-liquid phase separation (LLPS) and forming stress granules.

Properties: USP10 and CAPRIN1 (Q14444) bind the same hydrophobic pocket on G3BP1's NTF2-like domain in a mutually exclusive manner, exerting opposing effects on stress granules: USP10 uses a Phe-Gly-Asp-Phe motif to bind G3BP1 and suppress SG formation, whereas the CAPRIN1-G3BP1 complex (CPX-21432) promotes SG assembly, forming a “yin-and-yang” regulatory pair. CAPRIN1 promotes SG assembly through its C-terminal RNA-binding domain, which scaffolds and enhances RNA recruitment to the SG complex. In contrast, USP10 lacks an RNA-binding domain and functions as a cap on G3BPs, blocking additional RNA engagement and thereby inhibiting SG formation.

Gene Ontology: protein deubiquitination (GO:0016579); deubiquitinase activity (GO:0101005); negative regulation of stress granule assembly (GO:0062030); cytoplasm (GO:0005737)

Components:
G3BP1 (Ras GTPase-activating protein-binding protein 1, UniProt Q13283), 1 copy
USP10 (Ubiquitin carboxyl-terminal hydrolase 10, UniProt Q14694), 1 copy

EC: 3.6.4.13, 3.6.4.12, 3.4.19.12
Rhea reactions: RHEA:13065
PDB structures: 8TH6, 7XHF
Evidence: physical interaction evidence used in manual assertion (ECO:0000353); intact:EBI-20770088
References: PMID 27022092, PMID 38492217, PMID 34901782, PMID 36279435, PMID 17210633, PMID 31981475, PMID 40546967, PMID 34469731